compound 24 [PMID: 16451050]
Type: synthetic organic

Targets:
1. NOP receptor [OPRL1] (antagonist, selective; pKi 9.6; human; PMID 19445927)
2. NOP receptor [OPRL1] (antagonist, selective; pIC50 9.6-10.0; human; PMID 19445927, 16451050)